DRIP78-PHLP complex

Organism: Homo sapiens

Subunits:
DnaJ homolog subfamily C member 14 (DNAJC14, UniProt Q6Y2X3). Regulates the export of target proteins, such as DRD1, from the endoplasmic reticulum to the cell surface.
Phosducin-like protein (PDCL, UniProt Q13371)